A drug

[Properties]
  Type: Monoclonal antibody

[Efficacy]
  Antiviral

[Targets]
  HCMV envelope glycoprotein B

[Pathways of the targets]
  Human cytomegalovirus infection (ko05163)

This drug is Regavirumab (JAN/INN).
KEGG drug D09852

[Classification]
  Antimicrobials > Antivirals > Entry, fusion or uncoating inhibitor > Herpesvirus glycoprotein

[Cross-references]
  CAS: 153101-26-9
  PubChem: 124490591
